Acetaminophen (part 14 of 20)
Mus musculus, Comparative Toxicogenomics Database, MeSH D000082

- PPARA affects the reaction [[Clofibrate co-treated with Acetaminophen] affects the expression of RNASE1 mRNA] (PMID 17585979)
- PPARA affects the reaction [[Clofibrate co-treated with Acetaminophen] affects the expression of RNASEH2B mRNA] (PMID 17585979)
- PPARA affects the reaction [[Clofibrate co-treated with Acetaminophen] affects the expression of RNASET2A mRNA] (PMID 17585979)
- PPARA affects the reaction [[Clofibrate co-treated with Acetaminophen] affects the expression of RNF11 mRNA] (PMID 17585979)
- PPARA affects the reaction [[Clofibrate co-treated with Acetaminophen] affects the expression of RNF19A mRNA] (PMID 17585979)
- PPARA affects the reaction [[Clofibrate co-treated with Acetaminophen] affects the expression of RNPEPL1 mRNA] (PMID 17585979)
- PPARA affects the reaction [[Clofibrate co-treated with Acetaminophen] affects the expression of RNPEP mRNA] (PMID 17585979)
- PPARA affects the reaction [[Clofibrate co-treated with Acetaminophen] affects the expression of ROGDI mRNA] (PMID 17585979)
- PPARA affects the reaction [[Clofibrate co-treated with Acetaminophen] affects the expression of RORA mRNA] (PMID 17585979)
- PPARA affects the reaction [[Clofibrate co-treated with Acetaminophen] affects the expression of RPL15 mRNA] (PMID 17585979)
- PPARA affects the reaction [[Clofibrate co-treated with Acetaminophen] affects the expression of RPL27A mRNA] (PMID 17585979)
- PPARA affects the reaction [[Clofibrate co-treated with Acetaminophen] affects the expression of RPL36 mRNA] (PMID 17585979)
- PPARA affects the reaction [[Clofibrate co-treated with Acetaminophen] affects the expression of RPL37A mRNA] (PMID 17585979)
- PPARA affects the reaction [[Clofibrate co-treated with Acetaminophen] affects the expression of RPL8 mRNA] (PMID 17585979)
- PPARA affects the reaction [[Clofibrate co-treated with Acetaminophen] affects the expression of RPS16 mRNA] (PMID 17585979)
- PPARA affects the reaction [[Clofibrate co-treated with Acetaminophen] affects the expression of RPS23 mRNA] (PMID 17585979)
- PPARA affects the reaction [[Clofibrate co-treated with Acetaminophen] affects the expression of RPS6KC1 mRNA] (PMID 17585979)
- PPARA affects the reaction [[Clofibrate co-treated with Acetaminophen] affects the expression of RRAS mRNA] (PMID 17585979)
- PPARA affects the reaction [[Clofibrate co-treated with Acetaminophen] affects the expression of RRM2B mRNA] (PMID 17585979)
- PPARA affects the reaction [[Clofibrate co-treated with Acetaminophen] affects the expression of RSL1D1 mRNA] (PMID 17585979)
- PPARA affects the reaction [[Clofibrate co-treated with Acetaminophen] affects the expression of RTL8B mRNA] (PMID 17585979)
- PPARA affects the reaction [[Clofibrate co-treated with Acetaminophen] affects the expression of RTN4 mRNA] (PMID 17585979)
- PPARA affects the reaction [[Clofibrate co-treated with Acetaminophen] affects the expression of S100A10 mRNA] (PMID 17585979)
- PPARA affects the reaction [[Clofibrate co-treated with Acetaminophen] affects the expression of S100A13 mRNA] (PMID 17585979)
- PPARA affects the reaction [[Clofibrate co-treated with Acetaminophen] affects the expression of S100A3 mRNA] (PMID 17585979)
- PPARA affects the reaction [[Clofibrate co-treated with Acetaminophen] affects the expression of SAA4 mRNA] (PMID 17585979)
- PPARA affects the reaction [[Clofibrate co-treated with Acetaminophen] affects the expression of SAMM50 mRNA] (PMID 17585979)
- PPARA affects the reaction [[Clofibrate co-treated with Acetaminophen] affects the expression of SAT1 mRNA] (PMID 17585979)
- PPARA affects the reaction [[Clofibrate co-treated with Acetaminophen] affects the expression of SBP mRNA] (PMID 17585979)
- PPARA affects the reaction [[Clofibrate co-treated with Acetaminophen] affects the expression of SCARB2 mRNA] (PMID 17585979)
- PPARA affects the reaction [[Clofibrate co-treated with Acetaminophen] affects the expression of SCD1 mRNA] (PMID 17585979)
- PPARA affects the reaction [[Clofibrate co-treated with Acetaminophen] affects the expression of SCG2 mRNA] (PMID 17585979)
- PPARA affects the reaction [[Clofibrate co-treated with Acetaminophen] affects the expression of SDC4 mRNA] (PMID 17585979)
- PPARA affects the reaction [[Clofibrate co-treated with Acetaminophen] affects the expression of SDSL mRNA] (PMID 17585979)
- PPARA affects the reaction [[Clofibrate co-treated with Acetaminophen] affects the expression of SEC13 mRNA] (PMID 17585979)
- PPARA affects the reaction [[Clofibrate co-treated with Acetaminophen] affects the expression of SEC14L2 mRNA] (PMID 17585979)
- PPARA affects the reaction [[Clofibrate co-treated with Acetaminophen] affects the expression of SEC61A1 mRNA] (PMID 17585979)
- PPARA affects the reaction [[Clofibrate co-treated with Acetaminophen] affects the expression of SEC61B mRNA] (PMID 17585979)
- PPARA affects the reaction [[Clofibrate co-treated with Acetaminophen] affects the expression of SELENOP mRNA] (PMID 17585979)
- PPARA affects the reaction [[Clofibrate co-treated with Acetaminophen] affects the expression of SELPLG mRNA] (PMID 17585979)
- PPARA affects the reaction [[Clofibrate co-treated with Acetaminophen] affects the expression of SEMA3F mRNA] (PMID 17585979)
- PPARA affects the reaction [[Clofibrate co-treated with Acetaminophen] affects the expression of SERPINA10 mRNA] (PMID 17585979)
- PPARA affects the reaction [[Clofibrate co-treated with Acetaminophen] affects the expression of SERPINA3C mRNA] (PMID 17585979)
- PPARA affects the reaction [[Clofibrate co-treated with Acetaminophen] affects the expression of SERPINA3G mRNA] (PMID 17585979)
- PPARA affects the reaction [[Clofibrate co-treated with Acetaminophen] affects the expression of SERPINA3K mRNA] (PMID 17585979)
- PPARA affects the reaction [[Clofibrate co-treated with Acetaminophen] affects the expression of SERPINA3M mRNA] (PMID 17585979)
- PPARA affects the reaction [[Clofibrate co-treated with Acetaminophen] affects the expression of SERPINA3N mRNA] (PMID 17585979)
- PPARA affects the reaction [[Clofibrate co-treated with Acetaminophen] affects the expression of SERPINA6 mRNA] (PMID 17585979)
- PPARA affects the reaction [[Clofibrate co-treated with Acetaminophen] affects the expression of SERPIND1 mRNA] (PMID 17585979)
- PPARA affects the reaction [[Clofibrate co-treated with Acetaminophen] affects the expression of SERPINF1 mRNA] (PMID 17585979)
- PPARA affects the reaction [[Clofibrate co-treated with Acetaminophen] affects the expression of SERPING1 mRNA] (PMID 17585979)
- PPARA affects the reaction [[Clofibrate co-treated with Acetaminophen] affects the expression of SFTPB mRNA] (PMID 17585979)
- PPARA affects the reaction [[Clofibrate co-treated with Acetaminophen] affects the expression of SFXN1 mRNA] (PMID 17585979)
- PPARA affects the reaction [[Clofibrate co-treated with Acetaminophen] affects the expression of SGK1 mRNA] (PMID 17585979)
- PPARA affects the reaction [[Clofibrate co-treated with Acetaminophen] affects the expression of SGO1 mRNA] (PMID 17585979)
- PPARA affects the reaction [[Clofibrate co-treated with Acetaminophen] affects the expression of SH3BP5 mRNA] (PMID 17585979)
- PPARA affects the reaction [[Clofibrate co-treated with Acetaminophen] affects the expression of SH3GL3 mRNA] (PMID 17585979)
- PPARA affects the reaction [[Clofibrate co-treated with Acetaminophen] affects the expression of SH3PXD2A mRNA] (PMID 17585979)
- PPARA affects the reaction [[Clofibrate co-treated with Acetaminophen] affects the expression of SHISA5 mRNA] (PMID 17585979)
- PPARA affects the reaction [[Clofibrate co-treated with Acetaminophen] affects the expression of SIGMAR1 mRNA] (PMID 17585979)
- PPARA affects the reaction [[Clofibrate co-treated with Acetaminophen] affects the expression of SIRT1 mRNA] (PMID 17585979)
- PPARA affects the reaction [[Clofibrate co-treated with Acetaminophen] affects the expression of SKP1 mRNA] (PMID 17585979)
- PPARA affects the reaction [[Clofibrate co-treated with Acetaminophen] affects the expression of SLA mRNA] (PMID 17585979)
- PPARA affects the reaction [[Clofibrate co-treated with Acetaminophen] affects the expression of SLC10A1 mRNA] (PMID 17585979)
- PPARA affects the reaction [[Clofibrate co-treated with Acetaminophen] affects the expression of SLC11A1 mRNA] (PMID 17585979)
- PPARA affects the reaction [[Clofibrate co-treated with Acetaminophen] affects the expression of SLC17A1 mRNA] (PMID 17585979)
- PPARA affects the reaction [[Clofibrate co-treated with Acetaminophen] affects the expression of SLC22A30 mRNA] (PMID 17585979)
- PPARA affects the reaction [[Clofibrate co-treated with Acetaminophen] affects the expression of SLC25A10 mRNA] (PMID 17585979)
- PPARA affects the reaction [[Clofibrate co-treated with Acetaminophen] affects the expression of SLC25A20 mRNA] (PMID 17585979)
- PPARA affects the reaction [[Clofibrate co-treated with Acetaminophen] affects the expression of SLC25A25 mRNA] (PMID 17585979)
- PPARA affects the reaction [[Clofibrate co-treated with Acetaminophen] affects the expression of SLC27A1 mRNA] (PMID 17585979)
- PPARA affects the reaction [[Clofibrate co-treated with Acetaminophen] affects the expression of SLC27A2 mRNA] (PMID 17585979)
- PPARA affects the reaction [[Clofibrate co-treated with Acetaminophen] affects the expression of SLC27A4 mRNA] (PMID 17585979)
- PPARA affects the reaction [[Clofibrate co-treated with Acetaminophen] affects the expression of SLC35D1 mRNA] (PMID 17585979)
- PPARA affects the reaction [[Clofibrate co-treated with Acetaminophen] affects the expression of SLC38A2 mRNA] (PMID 17585979)
- PPARA affects the reaction [[Clofibrate co-treated with Acetaminophen] affects the expression of SLC44A1 mRNA] (PMID 17585979)
- PPARA affects the reaction [[Clofibrate co-treated with Acetaminophen] affects the expression of SLC4A1AP mRNA] (PMID 17585979)
- PPARA affects the reaction [[Clofibrate co-treated with Acetaminophen] affects the expression of SLC4A3 mRNA] (PMID 17585979)
- PPARA affects the reaction [[Clofibrate co-treated with Acetaminophen] affects the expression of SLC7A2 mRNA] (PMID 17585979)
- PPARA affects the reaction [[Clofibrate co-treated with Acetaminophen] affects the expression of SMAD1 mRNA] (PMID 17585979)
- PPARA affects the reaction [[Clofibrate co-treated with Acetaminophen] affects the expression of SMAD6 mRNA] (PMID 17585979)
- PPARA affects the reaction [[Clofibrate co-treated with Acetaminophen] affects the expression of SMO mRNA] (PMID 17585979)
- PPARA affects the reaction [[Clofibrate co-treated with Acetaminophen] affects the expression of SMR2 mRNA] (PMID 17585979)
- PPARA affects the reaction [[Clofibrate co-treated with Acetaminophen] affects the expression of SNX2 mRNA] (PMID 17585979)
- PPARA affects the reaction [[Clofibrate co-treated with Acetaminophen] affects the expression of SP100 mRNA] (PMID 17585979)
- PPARA affects the reaction [[Clofibrate co-treated with Acetaminophen] affects the expression of SPATA6 mRNA] (PMID 17585979)
- PPARA affects the reaction [[Clofibrate co-treated with Acetaminophen] affects the expression of SPIB mRNA] (PMID 17585979)
- PPARA affects the reaction [[Clofibrate co-treated with Acetaminophen] affects the expression of SPIN1 mRNA] (PMID 17585979)
- PPARA affects the reaction [[Clofibrate co-treated with Acetaminophen] affects the expression of SPRR2D mRNA] (PMID 17585979)
- PPARA affects the reaction [[Clofibrate co-treated with Acetaminophen] affects the expression of SPSB1 mRNA] (PMID 17585979)
- PPARA affects the reaction [[Clofibrate co-treated with Acetaminophen] affects the expression of SQLE mRNA] (PMID 17585979)
- PPARA affects the reaction [[Clofibrate co-treated with Acetaminophen] affects the expression of SQOR mRNA] (PMID 17585979)
- PPARA affects the reaction [[Clofibrate co-treated with Acetaminophen] affects the expression of SQSTM1 mRNA] (PMID 17585979)
- PPARA affects the reaction [[Clofibrate co-treated with Acetaminophen] affects the expression of SREBF1 mRNA] (PMID 17585979)
- PPARA affects the reaction [[Clofibrate co-treated with Acetaminophen] affects the expression of SRR mRNA] (PMID 17585979)
- PPARA affects the reaction [[Clofibrate co-treated with Acetaminophen] affects the expression of SRSF7 mRNA] (PMID 17585979)
- PPARA affects the reaction [[Clofibrate co-treated with Acetaminophen] affects the expression of SSBP4 mRNA] (PMID 17585979)
- PPARA affects the reaction [[Clofibrate co-treated with Acetaminophen] affects the expression of SSR3 mRNA] (PMID 17585979)
- PPARA affects the reaction [[Clofibrate co-treated with Acetaminophen] affects the expression of ST6GALNAC1 mRNA] (PMID 17585979)
- PPARA affects the reaction [[Clofibrate co-treated with Acetaminophen] affects the expression of STK16 mRNA] (PMID 17585979)
- PPARA affects the reaction [[Clofibrate co-treated with Acetaminophen] affects the expression of STRADA mRNA] (PMID 17585979)
- PPARA affects the reaction [[Clofibrate co-treated with Acetaminophen] affects the expression of STRBP mRNA] (PMID 17585979)
- PPARA affects the reaction [[Clofibrate co-treated with Acetaminophen] affects the expression of SUCLG1 mRNA] (PMID 17585979)
- PPARA affects the reaction [[Clofibrate co-treated with Acetaminophen] affects the expression of SULT1A1 mRNA] (PMID 17585979)
- PPARA affects the reaction [[Clofibrate co-treated with Acetaminophen] affects the expression of SUPT5H mRNA] (PMID 17585979)
- PPARA affects the reaction [[Clofibrate co-treated with Acetaminophen] affects the expression of SYN1 mRNA] (PMID 17585979)
- PPARA affects the reaction [[Clofibrate co-treated with Acetaminophen] affects the expression of SYT6 mRNA] (PMID 17585979)
- PPARA affects the reaction [[Clofibrate co-treated with Acetaminophen] affects the expression of TALDO1 mRNA] (PMID 17585979)
- PPARA affects the reaction [[Clofibrate co-treated with Acetaminophen] affects the expression of TAT mRNA] (PMID 17585979)
- PPARA affects the reaction [[Clofibrate co-treated with Acetaminophen] affects the expression of TBC1D1 mRNA] (PMID 17585979)
- PPARA affects the reaction [[Clofibrate co-treated with Acetaminophen] affects the expression of TBCE mRNA] (PMID 17585979)
- PPARA affects the reaction [[Clofibrate co-treated with Acetaminophen] affects the expression of TCEA3 mRNA] (PMID 17585979)
- PPARA affects the reaction [[Clofibrate co-treated with Acetaminophen] affects the expression of TCEAL9 mRNA] (PMID 17585979)
- PPARA affects the reaction [[Clofibrate co-treated with Acetaminophen] affects the expression of TCF7L2 mRNA] (PMID 17585979)
- PPARA affects the reaction [[Clofibrate co-treated with Acetaminophen] affects the expression of TCL1B1 mRNA] (PMID 17585979)
- PPARA affects the reaction [[Clofibrate co-treated with Acetaminophen] affects the expression of TCTA mRNA] (PMID 17585979)
- PPARA affects the reaction [[Clofibrate co-treated with Acetaminophen] affects the expression of TCTE1 mRNA] (PMID 17585979)
- PPARA affects the reaction [[Clofibrate co-treated with Acetaminophen] affects the expression of TFPI2 mRNA] (PMID 17585979)
- PPARA affects the reaction [[Clofibrate co-treated with Acetaminophen] affects the expression of TFR2 mRNA] (PMID 17585979)
- PPARA affects the reaction [[Clofibrate co-treated with Acetaminophen] affects the expression of TGIF1 mRNA] (PMID 17585979)
- PPARA affects the reaction [[Clofibrate co-treated with Acetaminophen] affects the expression of TG mRNA] (PMID 17585979)
- PPARA affects the reaction [[Clofibrate co-treated with Acetaminophen] affects the expression of TGOLN1 mRNA] (PMID 17585979)
- PPARA affects the reaction [[Clofibrate co-treated with Acetaminophen] affects the expression of THBS1 mRNA] (PMID 17585979)
- PPARA affects the reaction [[Clofibrate co-treated with Acetaminophen] affects the expression of THRSP mRNA] (PMID 17585979)
- PPARA affects the reaction [[Clofibrate co-treated with Acetaminophen] affects the expression of TIAM1 mRNA] (PMID 17585979)
- PPARA affects the reaction [[Clofibrate co-treated with Acetaminophen] affects the expression of TIMD2 mRNA] (PMID 17585979)
- PPARA affects the reaction [[Clofibrate co-treated with Acetaminophen] affects the expression of TIMM10B mRNA] (PMID 17585979)
- PPARA affects the reaction [[Clofibrate co-treated with Acetaminophen] affects the expression of TLCD4 mRNA] (PMID 17585979)
- PPARA affects the reaction [[Clofibrate co-treated with Acetaminophen] affects the expression of TLK2 mRNA] (PMID 17585979)
- PPARA affects the reaction [[Clofibrate co-treated with Acetaminophen] affects the expression of TLX2 mRNA] (PMID 17585979)
- PPARA affects the reaction [[Clofibrate co-treated with Acetaminophen] affects the expression of TM2D2 mRNA] (PMID 17585979)
- PPARA affects the reaction [[Clofibrate co-treated with Acetaminophen] affects the expression of TM9SF3 mRNA] (PMID 17585979)
- PPARA affects the reaction [[Clofibrate co-treated with Acetaminophen] affects the expression of TMEM147 mRNA] (PMID 17585979)
- PPARA affects the reaction [[Clofibrate co-treated with Acetaminophen] affects the expression of TNFRSF21 mRNA] (PMID 17585979)
- PPARA affects the reaction [[Clofibrate co-treated with Acetaminophen] affects the expression of TNK2 mRNA] (PMID 17585979)
- PPARA affects the reaction [[Clofibrate co-treated with Acetaminophen] affects the expression of TOM1 mRNA] (PMID 17585979)
- PPARA affects the reaction [[Clofibrate co-treated with Acetaminophen] affects the expression of TOMM70A mRNA] (PMID 17585979)
- PPARA affects the reaction [[Clofibrate co-treated with Acetaminophen] affects the expression of TPM2 mRNA] (PMID 17585979)
- PPARA affects the reaction [[Clofibrate co-treated with Acetaminophen] affects the expression of TPRA1 mRNA] (PMID 17585979)
- PPARA affects the reaction [[Clofibrate co-treated with Acetaminophen] affects the expression of TRAPPC2L mRNA] (PMID 17585979)
- PPARA affects the reaction [[Clofibrate co-treated with Acetaminophen] affects the expression of TRAPPC4 mRNA] (PMID 17585979)
- PPARA affects the reaction [[Clofibrate co-treated with Acetaminophen] affects the expression of TRIB3 mRNA] (PMID 17585979)
- PPARA affects the reaction [[Clofibrate co-treated with Acetaminophen] affects the expression of TRIM61 mRNA] (PMID 17585979)
- PPARA affects the reaction [[Clofibrate co-treated with Acetaminophen] affects the expression of TRMT2A mRNA] (PMID 17585979)
- PPARA affects the reaction [[Clofibrate co-treated with Acetaminophen] affects the expression of TRP53INP2 mRNA] (PMID 17585979)
- PPARA affects the reaction [[Clofibrate co-treated with Acetaminophen] affects the expression of TRPC5 mRNA] (PMID 17585979)
- PPARA affects the reaction [[Clofibrate co-treated with Acetaminophen] affects the expression of TRPM7 mRNA] (PMID 17585979)
- PPARA affects the reaction [[Clofibrate co-treated with Acetaminophen] affects the expression of TRPV2 mRNA] (PMID 17585979)
- PPARA affects the reaction [[Clofibrate co-treated with Acetaminophen] affects the expression of TSC1 mRNA] (PMID 17585979)
- PPARA affects the reaction [[Clofibrate co-treated with Acetaminophen] affects the expression of TSPAN9 mRNA] (PMID 17585979)
- PPARA affects the reaction [[Clofibrate co-treated with Acetaminophen] affects the expression of TTK mRNA] (PMID 17585979)
- PPARA affects the reaction [[Clofibrate co-treated with Acetaminophen] affects the expression of TTR mRNA] (PMID 17585979)
- PPARA affects the reaction [[Clofibrate co-treated with Acetaminophen] affects the expression of TUBB2A mRNA] (PMID 17585979)
- PPARA affects the reaction [[Clofibrate co-treated with Acetaminophen] affects the expression of TUBG1 mRNA] (PMID 17585979)
- PPARA affects the reaction [[Clofibrate co-treated with Acetaminophen] affects the expression of TUG1 mRNA] (PMID 17585979)
- PPARA affects the reaction [[Clofibrate co-treated with Acetaminophen] affects the expression of TWF2 mRNA] (PMID 17585979)
- PPARA affects the reaction [[Clofibrate co-treated with Acetaminophen] affects the expression of TWIST2 mRNA] (PMID 17585979)
- PPARA affects the reaction [[Clofibrate co-treated with Acetaminophen] affects the expression of TXNL4A mRNA] (PMID 17585979)
- PPARA affects the reaction [[Clofibrate co-treated with Acetaminophen] affects the expression of TYSND1 mRNA] (PMID 17585979)
- PPARA affects the reaction [[Clofibrate co-treated with Acetaminophen] affects the expression of U2AF1 mRNA] (PMID 17585979)
- PPARA affects the reaction [[Clofibrate co-treated with Acetaminophen] affects the expression of UBA5 mRNA] (PMID 17585979)
- PPARA affects the reaction [[Clofibrate co-treated with Acetaminophen] affects the expression of UBAP2L mRNA] (PMID 17585979)
- PPARA affects the reaction [[Clofibrate co-treated with Acetaminophen] affects the expression of UBC mRNA] (PMID 17585979)
- PPARA affects the reaction [[Clofibrate co-treated with Acetaminophen] affects the expression of UBE2D3 mRNA] (PMID 17585979)
- PPARA affects the reaction [[Clofibrate co-treated with Acetaminophen] affects the expression of UBL5 mRNA] (PMID 17585979)
- PPARA affects the reaction [[Clofibrate co-treated with Acetaminophen] affects the expression of UBR4 mRNA] (PMID 17585979)
- PPARA affects the reaction [[Clofibrate co-treated with Acetaminophen] affects the expression of UBXN8 mRNA] (PMID 17585979)
- PPARA affects the reaction [[Clofibrate co-treated with Acetaminophen] affects the expression of UCP1 mRNA] (PMID 17585979)
- PPARA affects the reaction [[Clofibrate co-treated with Acetaminophen] affects the expression of UMOD mRNA] (PMID 17585979)
- PPARA affects the reaction [[Clofibrate co-treated with Acetaminophen] affects the expression of UMPK-PS mRNA] (PMID 17585979)
- PPARA affects the reaction [[Clofibrate co-treated with Acetaminophen] affects the expression of UOX mRNA] (PMID 17585979)
- PPARA affects the reaction [[Clofibrate co-treated with Acetaminophen] affects the expression of UPP2 mRNA] (PMID 17585979)
- PPARA affects the reaction [[Clofibrate co-treated with Acetaminophen] affects the expression of UQCRB mRNA] (PMID 17585979)
- PPARA affects the reaction [[Clofibrate co-treated with Acetaminophen] affects the expression of USP12 mRNA] (PMID 17585979)
- PPARA affects the reaction [[Clofibrate co-treated with Acetaminophen] affects the expression of USP14 mRNA] (PMID 17585979)
- PPARA affects the reaction [[Clofibrate co-treated with Acetaminophen] affects the expression of USP18 mRNA] (PMID 17585979)
- PPARA affects the reaction [[Clofibrate co-treated with Acetaminophen] affects the expression of USP19 mRNA] (PMID 17585979)
- PPARA affects the reaction [[Clofibrate co-treated with Acetaminophen] affects the expression of UVRAG mRNA] (PMID 17585979)
- PPARA affects the reaction [[Clofibrate co-treated with Acetaminophen] affects the expression of VAMP5 mRNA] (PMID 17585979)
- PPARA affects the reaction [[Clofibrate co-treated with Acetaminophen] affects the expression of VNN1 mRNA] (PMID 17585979)
- PPARA affects the reaction [[Clofibrate co-treated with Acetaminophen] affects the expression of VNN3 mRNA] (PMID 17585979)
- PPARA affects the reaction [[Clofibrate co-treated with Acetaminophen] affects the expression of VTN mRNA] (PMID 17585979)
- PPARA affects the reaction [[Clofibrate co-treated with Acetaminophen] affects the expression of WBP1 mRNA] (PMID 17585979)
- PPARA affects the reaction [[Clofibrate co-treated with Acetaminophen] affects the expression of WDR26 mRNA] (PMID 17585979)
- PPARA affects the reaction [[Clofibrate co-treated with Acetaminophen] affects the expression of WLS mRNA] (PMID 17585979)
- PPARA affects the reaction [[Clofibrate co-treated with Acetaminophen] affects the expression of WNT10B mRNA] (PMID 17585979)
- PPARA affects the reaction [[Clofibrate co-treated with Acetaminophen] affects the expression of WNT2B mRNA] (PMID 17585979)
- PPARA affects the reaction [[Clofibrate co-treated with Acetaminophen] affects the expression of WNT5B mRNA] (PMID 17585979)
- PPARA affects the reaction [[Clofibrate co-treated with Acetaminophen] affects the expression of WWC1 mRNA] (PMID 17585979)
- PPARA affects the reaction [[Clofibrate co-treated with Acetaminophen] affects the expression of XBP1 mRNA] (PMID 17585979)
- PPARA affects the reaction [[Clofibrate co-treated with Acetaminophen] affects the expression of XIAP mRNA] (PMID 17585979)
- PPARA affects the reaction [[Clofibrate co-treated with Acetaminophen] affects the expression of XPO7 mRNA] (PMID 17585979)
- PPARA affects the reaction [[Clofibrate co-treated with Acetaminophen] affects the expression of XPOT mRNA] (PMID 17585979)
- PPARA affects the reaction [[Clofibrate co-treated with Acetaminophen] affects the expression of XPR1 mRNA] (PMID 17585979)
- PPARA affects the reaction [[Clofibrate co-treated with Acetaminophen] affects the expression of XRCC1 mRNA] (PMID 17585979)
- PPARA affects the reaction [[Clofibrate co-treated with Acetaminophen] affects the expression of YWHAB mRNA] (PMID 17585979)
- PPARA affects the reaction [[Clofibrate co-treated with Acetaminophen] affects the expression of ZAP70 mRNA] (PMID 17585979)
- PPARA affects the reaction [[Clofibrate co-treated with Acetaminophen] affects the expression of ZCCHC7 mRNA] (PMID 17585979)
- PPARA affects the reaction [[Clofibrate co-treated with Acetaminophen] affects the expression of ZFAND5 mRNA] (PMID 17585979)
- PPARA affects the reaction [[Clofibrate co-treated with Acetaminophen] affects the expression of ZFAND6 mRNA] (PMID 17585979)
- PPARA affects the reaction [[Clofibrate co-treated with Acetaminophen] affects the expression of ZFP51 mRNA] (PMID 17585979)
- PPARA affects the reaction [[Clofibrate co-treated with Acetaminophen] affects the expression of ZFP653 mRNA] (PMID 17585979)
- PPARA affects the reaction [[Clofibrate co-treated with Acetaminophen] affects the expression of ZFP68 mRNA] (PMID 17585979)
- PPARA affects the reaction [[Clofibrate co-treated with Acetaminophen] affects the expression of ZFTRAF1 mRNA] (PMID 17585979)
- PPARA affects the reaction [[Clofibrate co-treated with Acetaminophen] affects the expression of ZG16 mRNA] (PMID 17585979)
- PPARA affects the reaction [[Clofibrate co-treated with Acetaminophen] affects the expression of ZKSCAN6 mRNA] (PMID 17585979)
- PPARA affects the reaction [[Clofibrate co-treated with Acetaminophen] affects the expression of ZMYM6 mRNA] (PMID 17585979)
- PPARA affects the reaction [[Clofibrate co-treated with Acetaminophen] affects the expression of ZNHIT3 mRNA] (PMID 17585979)
- PPARA affects the reaction [[Clofibrate co-treated with Acetaminophen] affects the expression of ZWINT mRNA] (PMID 17585979)
- PPARA affects the reaction [[Clofibrate co-treated with Acetaminophen] affects the expression of ZYG11B mRNA] (PMID 17585979)
- PPARA affects the susceptibility to [Clofibrate co-treated with Acetaminophen] (PMID 17585979)
- PPARA protein results in decreased susceptibility to Acetaminophen (PMID 12958197)
- [PPARA protein results in increased oxidation of Fatty Acids] which affects the susceptibility to Acetaminophen (PMID 19256530)
- SLC10A1 protein promotes the reaction [Acetaminophen results in decreased expression of PPARA mRNA] (PMID 39947258)
- [(4-(((2-(3-fluoro-4-(trifluoromethyl)phenyl)-4-methyl-1,3-thiazol-5-yl)methyl)sulfanyl)-2-methylphenoxy)acetic acid co-treated with Acetaminophen] results in increased expression of PPARD mRNA (PMID 39617257)
- Acetaminophen affects the expression of and affects the localization of PPARGC1A protein (PMID 28827156)
- SRT1720 affects the reaction [Acetaminophen affects the expression of PPARGC1A protein] (PMID 28827156)
- [Clofibrate co-treated with Acetaminophen] affects the expression of PPP1R15A mRNA (PMID 17585979)
- [Clofibrate co-treated with Acetaminophen] affects the expression of PPP1R2 mRNA (PMID 17585979)
- [Clofibrate co-treated with Acetaminophen] affects the expression of PPP2R2A mRNA (PMID 17585979)
- acetylleucyl-leucyl-norleucinal inhibits the reaction [Acetaminophen results in increased cleavage of PPP3CA protein] (PMID 35713544)
- [Clofibrate co-treated with Acetaminophen] affects the expression of PPY mRNA (PMID 17585979)
- [Clofibrate co-treated with Acetaminophen] affects the expression of PRCC mRNA (PMID 17585979)
- dioscin inhibits the reaction [Acetaminophen results in decreased expression of PRDX1 protein] (PMID 22939915)
- [Clofibrate co-treated with Acetaminophen] affects the expression of PRG2 mRNA (PMID 17585979)
- [Clofibrate co-treated with Acetaminophen] affects the expression of PRIM2 mRNA (PMID 17585979)
- [Acetaminophen co-treated with amlexanox] results in increased phosphorylation of PRKAA1 protein (PMID 31697998)
- amlexanox inhibits the reaction [Acetaminophen results in decreased phosphorylation of PRKAA1 protein] (PMID 31697998)
- dorsomorphin inhibits the reaction [amlexanox inhibits the reaction [Acetaminophen results in decreased phosphorylation of PRKAA1 protein]] (PMID 31697998)
- [Clofibrate co-treated with Acetaminophen] affects the expression of PRKAB1 mRNA (PMID 17585979)
- [Clofibrate co-treated with Acetaminophen] affects the expression of PRKCSH mRNA (PMID 17585979)
- [Clofibrate co-treated with Acetaminophen] affects the expression of PRKDC mRNA (PMID 17585979)
- Chloroquine inhibits the reaction [Acetaminophen results in increased expression of PRKN protein] (PMID 33271250)
- Chloroquine inhibits the reaction [coenzyme Q10 promotes the reaction [Acetaminophen results in increased expression of PRKN protein]] (PMID 33271250)
- coenzyme Q10 promotes the reaction [Acetaminophen results in increased expression of PRKN protein] (PMID 33271250)
- PRKN gene mutant form results in decreased susceptibility to Acetaminophen (PMID 25752611)
